protein S-nitrosylation and denitrosylation

5 reactions in ModelSEED biochemistry, ordered through shared intermediates.

1. ammonia:NAD+ oxidoreductase (rxn00109): NADH + 2 H+ + Hydroxylamine => H2O + NAD + NH3. EC 1.7.1.10, 1.7.99.1
2. unnamed reaction (rxn43511): Hydroxylamine => GSH + GSNHOH
3. unnamed reaction (rxn45723): NAD + GSNHOH <=> NADH + H+ + GSNO
4. unnamed reaction (rxn43260): O2 + NO + PROT-CYS <=> H+ + O2- + Protein-nitrosothiol-L-alanine
5. unnamed reaction (rxn45257): GSH + Protein-nitrosothiol-L-alanine <=> PROT-CYS

Classes: Protein Modification; Macromolecule Modification